Pathway figure: Structural changes capture multiple regulatory events in yeast responding to osmotic shockA schematic of the yeast HOG-MAPK pathway and its links to glycolytic and glycerol biosynthesis pathways
Paper: Dynamic 3D proteomes reveal protein functional alterations at high resolution in situ. Valentina Cappelletti, et al. Cell. 2021 Jan 21;184(2):545-559.e22. PMC7836100, F2
Possible Homo sapiens genes, matched automatically to the figure's text: F2, TPI1, GPD1, PGK1, ENO2

Caption: Structural changes capture multiple regulatory events in yeast responding to osmotic shockA schematic of the yeast HOG-MAPK pathway and its links to glycolytic and glycerol biosynthesis pathways. Proteins undergoing significant structural alterations upon osmotic shock are indicated with orange labels (|log2FC| >1, q-value < 0.05, two-sample t test with Storey method correction for multiple testing). The barcodes represent the changes in proteolytic fingerprints from N to C terminus. Each vertical bar represents a peptide that could be detected in samples subject to LiP. Peptides that changed in intensity between conditions are indicated by yellow (|log2FC| >1, q-value < 0.05), peptides detected by MS but unchanged between conditions are in gray, and peptides not detected by MS are in black. The structural models show changed LiP peptides (orange) mapped onto the 3D protein structures of yeast protein-metabolite complexes or evolutionary conserved holo-complex structures obtained by homology modeling; metabolites positioned in allosteric or active sites are indicated in green. For Hog1 and Gpd1, phosphorylation sites are indicated in blue on protein sequences. The allosteric regulator Fructose 2, 6-bisphosphate (F2,6bP), is depicted in red. The models shown are based on available structures: Pfk1 (PDB: 3o8o), Fba1 (PDB: 3qm3), Ste20 (PDB: 4zlo), Hog1 (PDB: 5ci6), Tpi1 (PDB: 1nf0), Gpd1 (PDB: 6e9o), Gpp1 (PDB: 2qlt), Tdh2 (PDB: 3pym), Pgk1 (PDB: 1qpg), Gpm (PDB: 1qhf), Eno2 (PDB: 1ebh), and Pyk2 (PDB: 1a3x).See also and .
